Reaction: but-2-enoyl-CoA + CO2 = 5 H(+) + (2E)-glutaconyl-CoA
Mass and charge balanced.

The same reaction in each source database:
- SABIO-RK: Glutaconyl-1-CoA = CO2 + Crotonoyl-CoA

Names: glutaconyl-CoA decarboxylase
EC numbers: 7.2.4.5 (glutaconyl-CoA decarboxylase)
Source identifiers: SABIO-RK 2878
MetaNetX MNXR195704
